Atat1 (MGI:MGI:1913869)
Organism: Mus musculus
Type: Gene Ontology causal activity model

Annotated activities:
- Atat1 acts causally upstream of or within dentate gyrus development [mutant phenotype: PMID 23720746]
- Atat1 acts causally upstream of or within alpha-tubulin acetylation (occurs in macrophage) [mutant phenotype: PMID 23502856]
- Atat1 acts causally upstream of or within alpha-tubulin acetylation (occurs in sperm) [mutant phenotype: PMID 23720746]
- Atat1 acts causally upstream of or within regulation of fat cell differentiation [mutant phenotype: PMID 23126280]
- Atat1 acts causally upstream of or within spermatogenesis [mutant phenotype: PMID 23748901]
- Atat1 acts causally upstream of or within positive regulation of NLRP3 inflammasome complex assembly (occurs in macrophage) [mutant phenotype: PMID 23502856]
- Atat1 acts causally upstream of or within alpha-tubulin acetylation [sequence orthology: GO_REF:0000008]
- Atat1 acts causally upstream of or within alpha-tubulin acetylation (occurs in preadipocyte) [mutant phenotype: PMID 23126280]
- Atat1 has tubulin N-acetyltransferase activity [sequence orthology: GO_REF:0000008]
Other statements:
- Atat1 (located in microtubule bundle) [direct assay: PMID 23720746]
- Atat1 (located in mitotic spindle) [sequence orthology: GO_REF:0000008]